6-gingerol analog biosynthesis (engineered)

Organisms with evidence: Saccharomyces cerevisiae, Ectopseudomonas oleovorans, Oryza sativa Japonica Group, Arabidopsis thaliana, Petunia x hybrida, Rhodopseudomonas palustris CGA009, Hypericum calycinum, Lithospermum erythrorhizon, Sphingomonas sp. SYK6, Petroselinum crispum
Source: MetaCyc

Identifier: PWY-6920
Pathway class: Secondary Metabolite Biosynthesis

Reaction steps:
1. octanoate + ATP + coenzyme A => octanoyl-CoA + AMP + diphosphate (EC 6.2.1.2, 6.2.1.3; R223-RXN)
   enzyme: acyl-CoA synthetase [Saccharomyces cerevisiae], encoded by FAA2 (YER015W); located in peroxisomal membrane
   enzyme: short chain fatty acid CoA ligase, gene not recorded
   enzyme: octanoyl-CoA synthetase [Pseudomonas oleovorans], encoded by alkK (Q00594); located in cytosol
   enzyme: octanoyl-CoA ligase [Oryza sativa], encoded by FACL
2. octanoyl-CoA + oxygen => (2E)-oct-2-enoyl-CoA + hydrogen peroxide (EC 1.3.3.6; RXN-12669)
   enzyme: acyl-CoA oxidase [Saccharomyces cerevisiae], encoded by POX1 (YGL205W); located in peroxisome
3. (2E)-oct-2-enoyl-CoA + H2O => (R)-3-hydroxyoctanoyl-CoA (EC 4.2.1.119; RXN-14276)
   enzyme: trans-2-enoyl-CoA hydratase 2 (peroxisomal multifunctional enzyme type 2), gene not recorded
4. (R)-3-hydroxyoctanoyl-CoA + NAD+ => 3-oxooctanoyl-CoA + NADH + H+ (EC 1.1.1.M19; RXN-14275)
   enzyme: 3-hydroxyacyl-CoA dehydrogenase (peroxisomal multifunctional enzyme type 2), gene not recorded
5. 4-coumarate + coenzyme A + ATP => (E)-4-coumaroyl-CoA + AMP + diphosphate (EC 6.2.1.12; 4-COUMARATE--COA-LIGASE-RXN)
   enzyme: 4-coumarate coenzyme A ligase [Arabidopsis thaliana], encoded by 4CL2 (At3g21240), 4CL1 (At1g51680), 4CL3 (At1g65060), 4CL5
   enzyme: 4-coumarate:CoA ligase [Petunia x hybrida], encoded by CNL (I3PB36); located in peroxisome
   enzyme: 4-coumarate-CoA ligase [Rhodopseudomonas palustris], encoded by couB (Q6N8W6); cofactors: Mg2+
   enzyme: 4-coumarate:CoA ligase [Hypericum calycinum], encoded by CNL (J9ZU73); activated by Mg2+, K+; located in peroxisome
   enzyme: 4-coumarate coenzyme A ligase [Lithospermum erythrorhizon], encoded by LE4CL-1 (Q42879); activated by Mg2+ (allosteric); located in cytosol
   enzyme: 4-coumaroyl-CoA synthetase [Sphingomonas sp. SYK6], encoded by ferA (Q8RR27)
   enzyme: 4-coumarate coenzyme A ligase, gene not recorded
   enzyme: 4-coumarate--CoA ligase [Petroselinum crispum], encoded by 4CL2 (P14913); cofactors: Mg2+
   enzyme: 4-coumarate coenzyme A ligase, gene not recorded; cofactors: Mg2+
6. (E)-4-coumaroyl-CoA + 3-oxooctanoyl-CoA + H2O => 4-coumaroylhexanoylmethane + 2 coenzyme A + CO2 (EC 2.3.1.-; RXN-12668)
   enzyme: 4-coumaroylhexanoylmethane synthase [Oryza sativa], encoded by CUS (Os07g0271500)

Genes (13): FAA2, alkK, FACL, POX1, 4CL2, CNL, couB, 4CL1, LE4CL-1, ferA, 4CL3, 4CL5, CUS
